Pathway figure: 3CL protease in subverting host innate immunity
Paper: The coronavirus 3CL protease: Unveiling its complex host interactions and central role in viral pathogenesis. Yecheng Zhang, et al. Virol Sin. 2025 Aug;40(4). PMC12414386, F4
Possible Homo sapiens genes, matched automatically to the figure's text: TRIM25, MAVS, MAGED2, TRAF2, HDAC2, TRAF3, AZI2, HDAC6, IFIT3, DCP1A, IRF7, IRF3, RNF20

Caption: Roles of 3CL protease in subverting host innate immunity. Upon infection with coronaviruses, the viral RNA is sensed by innate immune RNA sensors such as RIG-I, which recruits downstream adapters like MAVS and TRAFs, triggering the formation of complexes like TBK1-IKKε-NEMO or IKKα-IKKβ-NEMO. This leads to the activation of transcription factors like IRFs and NF-κB, which get phosphorylated, dimerize, and move into the nucleus to prompt the expression of IFNs, ISGs, and proinflammatory cytokines. Subsequently, type I IFNs, binding to IFNARs on cell surfaces, activate the JAK-STAT pathway involving STAT1 and STAT2. The activated STAT1-STAT2 heterodimer relocates to the nucleus, amplifying IFN and ISG production. However, the 3CL protease cleaves or hijack viral RNA sensor RIG-I to disrupt downstream signaling for interferon induction. The 3CL protease also hijacks key factors of IFN pathway, such as MAVS, TRAF2/3, AZI2, IRF3 and NEMO to interfere with innate immune signaling cascades by impeding NF-κB and IFN pathways. Additionally, the 3CL protease cleaves STAT2 to impair ISG induction. Moreover, the 3CL protease targets both ISGs (IFIT3, DCP1A, RNF20) and antiviral proteins (MAGED2, HDAC6, and HDAC2) to inhibit their antiviral activity
